Proposed metabolic pathway of p-CA in the white-rot fungus Trametes versicolor
Functional characterization of a novel p-coumarate 3-hydroxylase from Trametes versicolor. Link Hamajima, et al. Appl Environ Microbiol. 2026 Feb;92(2). PMC12915361, F7

Proposed metabolic pathway of p-CA in the white-rot fungus Trametes versicolor. Dotted arrows indicate predicted reactions; solid arrows indicate enzymatically validated reactions catalyzed by FPMOs (TvMNX1, TvMNX3, TvMNX4), aryl-aldehyde and aryl-alcohol dehydrogenases (AALDD and AALCD), and intradiol dioxygenase (TvHDX1) from T. versicolor
